Candidate Homo sapiens genes, from OCR of the figure and alias matching: CASR, CXADR, PRKAR1A, SPG7, NR1I3, TRIM13, CXADRP1, TRBV20OR9-2, TRA, TRB, TRD, TRG, SCFV, CD247, CD3D, CD3E, CD3G, HSPG2, PLCE1, PLCZ1, PLCB1, PLCB2, PLCB3, PLCB4, PLCD1, PLCD3, PLCD4, PLCG1, PLCG2, NFATC1, NFATC2, NFATC3, NFATC4, NFAT5, TNFSF14, NOC2L

Caption: Schematic summarizing the linkage of CRAC channels and the application of CAR-T cells. (left) Schematic showing T cell receptors compared to (right top) engineered CAR T cell receptors and associated downstream signaling pathways. (right bottom) Antigen binding to TCR initiates a PLC-dependent Ca2+ signaling pathway to activate customized gene expression. (bottom) Schematic summarizing the principle of conventional CAR T cell and UCNP-mediated wireless controllable light-switchable CAR T cells (LiCAR-T). LiCAR-T contains two non-functional polypeptides containing one component of a pair of optical dimerizers in each part (either LOV2-ssrA/sspB or CRY2/CIBN). UCNP converts NIR excitation into blue emission, which subsequently initiates the assembly of optical dimerizers and brings the two CAR parts into close proximity to enable functional CAR reassembly (schematics adapted from reference [360])
Paper: Synthetic Biology Meets Ca2+ Release-Activated Ca2+ Channel-Dependent Immunomodulation. Bernadett Bacsa, et al. Cells. 2024 Mar;13(6). PMC10968988, F7
Pathway figure: Schematic summarizing the linkage of CRAC channels and the application of CAR-T cells
